Events in order:
1. Molecular initiating event: Increase, DNA strand breaks [molecular level]
2. Molecular initiating event: Inhibition of  LDH activity [molecular level]
3. Key event: Increased, DNA Damage-Repair [cellular level]
4. Key event: Decreased, Glycolysis [cellular level]
5. Key event: Increased, OXPHOS [cellular level]
6. Key event: Increased, MMP [cellular level]
7. Key event: Disrupted, energy metabolism [cellular level]
8. Key event: Activation, Apoptosis signaling [cellular level]
9. Adverse outcome: Disrupted, Spermatogenesis and Sperm quality [organ level]
10. Adverse outcome: decreased, Fertility [individual level]
11. Adverse outcome: Decrease, Population growth rate [population level]

Causal links:
- Increase, DNA strand breaks leads to Increased, DNA Damage-Repair (adjacent, evidence high, quantitative understanding high)
- Inhibition of  LDH activity leads to Decreased, Glycolysis (adjacent, evidence high, quantitative understanding high)
- Increased, DNA Damage-Repair leads to Activation, Apoptosis signaling (adjacent, evidence high, quantitative understanding high)
- Decreased, Glycolysis leads to Increased, OXPHOS (adjacent, evidence high, quantitative understanding high)
- Increased, OXPHOS leads to Increased, MMP (adjacent, evidence high, quantitative understanding high)
- Increased, MMP leads to Disrupted, energy metabolism (adjacent, evidence high, quantitative understanding high)
- Disrupted, energy metabolism leads to Activation, Apoptosis signaling (adjacent, evidence moderate, quantitative understanding moderate)
- Activation, Apoptosis signaling leads to Disrupted, Spermatogenesis and Sperm quality (adjacent, evidence high, quantitative understanding high)
- Disrupted, Spermatogenesis and Sperm quality leads to decreased, Fertility (adjacent, evidence high, quantitative understanding high)
- decreased, Fertility leads to Decrease, Population growth rate (adjacent, evidence high, quantitative understanding high)

Prototypical stressors: 1,1'-Ethane-1,2-diylbis(pentabromobenzene) (CAS 84852-53-9)

Taxa (evidence): zebrafish (high)
Life stages: Adults (high)
Sex: Male (high)

Name: DBDPE-induced DNA strand breaks and LDH activity inhibition leading to population growth rate decline via energy metabolism disrupt and apoptosis
Adverse outcome pathway 592, AOP-Wiki. Short name: DBDPE leading to population growth rate decline from energy metabolism disrupts

Abstract:
This Adverse Outcome Pathway (AOP) delineates the male reproductive toxicity of decabromodiphenyl ethane (DBDPE), a widely used novel brominated flame retardant (NBFR), integrating evidence from ex vivo zebrafish spermatozoa, in vivo zebrafish models, and in vitro mouse spermatogonial (GC-1) cell studies. The AOP development addresses growing concerns over DBDPE’s environmental persistence, bioaccumulation potential, and reproductive risks, particularly given its role as a replacement for legacy BFRs with poorly characterized hazards.
The pathway initiates with two Molecular Initiating Events: 1. Increased DNA strand breaks, triggered by DBDPE-induced genotoxic stress. 2. Inhibition of lactate dehydrogenase (LDH) activity, disrupting glycolytic flux. These MIEs propagate through critical Key Events : DNA damage response activation, leading to disrupted cell cycle regulation and apoptotic signaling. Metabolic reprogramming, characterized by decreased glycolysis and increased oxidative phosphorylation (OXPHOS), Cumulative energy metabolism disruption impairs spermatogenesis and sperm quality. The cascade culminates in Adverse Outcomes: Disrupted spermatogenesis and sperm quality (reduced motility, abnormal morphology). Decreased fertility and impaired population growth in aquatic species.
Scientific evidence from integrated omics , biochemical assays, and phenotypic analyses robustly supports the AOP. DNA damage, metabolic shifts, and germ cell apoptosis were consistently observed across models at environmentally relevant concentrations. Key knowledge gaps include species extrapolation to mammals, long-term multigenerational effects, and the exact role of nuclear actin polymerization in DNA damage.
This AOP provides a mechanistic framework for screening DBDPE-like compounds and supports the development of New Approach Methodologies (NAMs) combining in vitro, ex vivo, and non-rodent models for efficient risk assessment. Its application can inform regulatory policies on NBFRs and guide biomonitoring strategies for early detection of mitochondrial hyperpolarization (MMP) as a sensitive biomarker of metabolic disruption.

Background:
This study is applicable for assessing the toxic effects of DBDPE at environmentally relevant concentrations on the reproductive systems of adult male zebrafish and mammals (mouse spermatogonial cells), particularly suitable for toxicity studies at the level of adult males and germ cells.

Regulatory relevance (decreased, Fertility):
Under REACH, information on reproductive toxicity is required for chemicals with an annual production/importation volume of 10 metric tonnes or more. Standard information requirements include a screening study on reproduction toxicity (OECD TG 421/422) at Annex VIII (10-100 t.p.a), a prenatal developmental toxicity study (OECD 414) on a first species at Annex IX (100-1000 t.p.a), and from March 2015 the OECD 443(Extended One-Generation Reproductive Toxicity Study) is reproductive toxicity requirement instead of the two generation reproductive toxicity study (OECD TG 416). If not conducted already at Annex IX, a prenatal developmental toxicity study on a second species at Annex X (≥ 1000 t.p.a.).
Under the Biocidal Products Regulation (BPR), information is also required on reproductive toxicity for active substances as part of core data set and additional data set (EU 2012, ECHA 2013). As a core data set, prenatal developmental toxicity study (EU TM B.31) in rabbits as a first species and a two-generation reproduction toxicity study (EU TM B.31) are required. OECD TG 443 (Extended One-Generation Reproductive Toxicity Study) shall be considered as an alternative approach to the multi-generation study.) According to the Classification, Labelling and Packaging (CLP) regulation (EC, 200; Annex I: 3.7.1.1): a) “reproductive toxicity” includes adverse effects on sexual function and fertility in adult males and females, as well as developmental toxicity in the offspring; b) “effects on fertility” includes adverse effects on sexual function and fertility; and c) “developmental toxicity” includes adverse effects on development of the offspring.

Regulatory relevance (Decrease, Population growth rate):
Maintenance of sustainable fish and wildlife populations (i.e., adequate to ensure long-term delivery of valued ecosystem services) is a widely accepted regulatory goal upon which risk assessments and risk management decisions are based.

Essentiality of the key events:
In zebrafish testes and GC-1 cells, DBDPE-induced DNA damage is accompanied by abnormal spermatogenesis and activation of cell death signals; similarly, when using oxidative phosphorylation inhibitors (such as oxamate) to mimic the effects of DBDPE, DNA damage and metabolic dysregulation were observed synergistically, indirectly supporting the necessity of DNA damage in driving downstream KEs (such as energy reprogramming). The necessity of energy metabolism reprogramming (shift from glycolysis to oxidative phosphorylation) was directly validated through LDH activity inhibition experiments—oxamate treatment reproduced the metabolic phenotype of DBDPE (mitochondrial hyperpolarization, altered ATP production pathways), and the parameters between the two were significantly correlated, indicating that metabolic reprogramming is a requisite event for DBDPE-induced reproductive toxicity.

Weight of evidence:
KER 1: Inhibition of Mitochondrial Complex Ⅰ leads to Altered, Redox Homeostasis
The inhibition of mitochondrial complex Ⅰ will change the redox homeostasis which indicate the change of NAD+ /NADH ratio. In female nude mice, treated by metformin can inhibit the mitochondrial complex Ⅰ, which further decrease the ratio(Parisotto et al., 2022). Also, in mouse and mice hepatocytes, rotenone can inhibit the complex Ⅰ and reduce the NADH/NAD state(Alshawi and Agius, 2019). What’s more, the DBDPE inhibit the complex Ⅰ and alter the NAD+/NADH ratio in zebrafish larvae(Yang et al., 2023).
KER 2: Altered, Redox Homeostasis leads to Disruption, Mitochondrial electron transport chain
The change of NAD+/NADH ratio which also indicate the alteration of redox homeostasis, will disrupt the mitochondrial electron transport chain (ETC). In human, obesity will impair the ETC further decrease NAD+/NADH ratio which ultimately lead to accelerate heart failure (Karamanlidis et al., 2013). Also, in the human HeLa cells, when a gene LbNOX that inducing a compartment-specific increase of the NAD/NADH ratio is added to the mitochondria, the impact of doxycycline bring to the ETC is mitigated(Titov et al., 2016). In zebrafish larvae, the larvae impact by DBDPE have decrease in NAD+/NADH ratio and disrupted ETC, when nicotinamide riboside (NR) was added to the culture water, the adverse effects of DBDPE was alleviated(Yang et al., 2023).
KER3: Disruption, Mitochondrial electron transport chain leads to Decrease, Mitochondrial ATP production
KER4: Decrease, Mitochondrial ATP production leads to Disruption, Glucolipid metabolism
The decrease of mitochondrial ATP contents or synthesis can disrupt glucolipid metabolism. In male SD rats, DBDPE can decrease ATP synthesis which induce disruption in glycolipid metabolism(Gao et al., 2022). Methionine and choline deficient diet in rats can induce nonalcoholic steatohepatitis and reduce ATP content result in dysregulated hepatic glycolipid metabolism(Vendemiale et al., 2001). Streptozotocin induced type 1 diabetic mice also reduced their ATP contents then make glycolipid metabolism dysregulated(Wang et al., 2014).
KER5: Disruption, Glucolipid metabolism leads to impaired, Larval development
The disruption in glycolipid metabolism can cause impaired in larval growth or development. In zebrafish larvae, procymidone can influence the lipid metabolism then cause developmental toxicity. Also, under co-exposure of neonicotinoid pesticide acetamiprid and cadmium will induce harmful effects on glycolipid metabolism which result in inhibitory effect on the growth of larvae. In silkworm, Overexpression of BmFoxO can induce disruption in glycolipid metabolism then affect growth.
KER6: Decrease, Mitochondrial ATP production leads to Disruption, Neurotransmitter release
Synapses are the primary sites of ATP consumption in the brain. The decrease in mitochondrial ATP production would likely impair neurotransmitter release at the synapse(Harris et al., 2012).
KER7: Disruption, Neurotransmitter release leads to Abnormal, Behavior
Disruption of neurotransmitter release will lead to behavior change. In zebrafish, 6PPD and zinc chloride both can altered neurotransmitter result in abnormal behavior, and DBDPE can elevate multiple neurotransmitters in larvae resulting in hyperactivity. What’s more, in rats, HIV antiretroviral drug Efavirenz can Altered neurotransmitters glutamate and GABA then lead to anxiety-like and depression-like behavior.
KER8: Abnormal, Behavior leads to impaired, Larval development
Abnormal behavior, such as impaired prey recognition caused by chlorpyrifos (CHP) exposure, can hinder larval feeding and ultimately impact their development(Langer-Jaesrich et al., 2010).
KER11: Increased Mortality leads to Decrease, Population growth rate

Known modulating factors:
Modulating Factor (MF) | Influence or Outcome | KER(s) involved
| |

References:
A. Alshawi and L. Agius. (2019), “Low metformin causes a more oxidized mitochondrial NADH/NAD redox state in hepatocytes and inhibits gluconeogenesis by a redox-independent mechanism,” The Journal of Biological Chemistry, Vol. 294/8, pp. 2839–2853, https://doi.org/10.1074/jbc.RA118.006670.
G. I. T. Cavalcante et al. (2017), “HIV antiretroviral drug Efavirenz induces anxiety-like and depression-like behavior in rats: evaluation of neurotransmitter alterations in the striatum,” European Journal of Pharmacology, Vol. 799, pp. 7–15, https://doi.org/10.1016/j.ejphar.2017.02.009.
L. Gao et al. (2022), “Fat mass and obesity-associated gene (FTO) hypermethylation induced by decabromodiphenyl ethane causing cardiac dysfunction via glucolipid metabolism disorder,” Ecotoxicology and Environmental Safety, Vol. 237, p. 113534, https://doi.org/10.1016/j.ecoenv.2022.113534.
J. J. Harris, R. Jolivet and D. Attwell. (2012), “Synaptic energy use and supply,” Neuron, Vol. 75/5, pp. 762–777, https://doi.org/10.1016/j.neuron.2012.08.019.
G. Hu et al. (2023), “Combined toxicity of acetamiprid and cadmium to larval zebrafish (Danio rerio) based on metabolomic analysis,” The Science of the Total Environment, Vol. 867, p. 161539, https://doi.org/10.1016/j.scitotenv.2023.161539.
J. Ji et al. (2022), “Multiview behavior and neurotransmitter analysis of zebrafish dyskinesia induced by 6PPD and its metabolites,” The Science of the Total Environment, Vol. 838/Pt 2, p. 156013, https://doi.org/10.1016/j.scitotenv.2022.156013.
G. Karamanlidis et al. (2013), “Mitochondrial Complex I Deficiency Increases Protein Acetylation and Accelerates Heart Failure,” Cell Metabolism, Vol. 18/2, pp. 239–250, https://doi.org/10.1016/j.cmet.2013.07.002.
M. Langer-Jaesrich et al. (2010), “Impairment of trophic interactions between zebrafish (Danio rerio) and midge larvae (Chironomus riparius) by chlorpyrifos,” Ecotoxicology, Vol. 19/7, pp. 1294–1301, https://doi.org/10.1007/s10646-010-0516-x.
Z. Lu et al. (2019), “Overexpression of BmFoxO inhibited larval growth and promoted glucose synthesis and lipolysis in silkworm,” Molecular genetics and genomics: MGG, Vol. 294/6, pp. 1375–1383, https://doi.org/10.1007/s00438-019-01550-2.
M. Parisotto et al. (2022), “The NAMPT Inhibitor FK866 Increases Metformin Sensitivity in Pancreatic Cancer Cells,” Cancers, Vol. 14/22, p. 5597, https://doi.org/10.3390/cancers14225597.
Y. Sun et al. (2023), “Multi- and Transgenerational Developmental Impairments Are Induced by Decabromodiphenyl Ethane (DBDPE) in Zebrafish Larvae,” Environmental Science & Technology, Vol. 57/7, pp. 2887–2897, American Chemical Society, https://doi.org/10.1021/acs.est.3c00032.
D. V. Titov et al. (2016), “Complementation of mitochondrial electron transport chain by manipulation of the NAD+/NADH ratio,” Science, Vol. 352/6282, pp. 231–235, American Association for the Advancement of Science, https://doi.org/10.1126/science.aad4017.
R. Vartak, C. A.-M. Porras and Y. Bai. (2013), “Respiratory supercomplexes: structure, function and assembly,” Protein & Cell, Vol. 4/8, pp. 582–590, https://doi.org/10.1007/s13238-013-3032-y.
G. Vendemiale et al. (2001), “Mitochondrial oxidative injury and energy metabolism alteration in rat fatty liver: Effect of the nutritional status,” Hepatology, Vol. 33/4, pp. 808–815, https://doi.org/10.1053/jhep.2001.23060.
C. Wang et al. (2014), “Hepatic Overexpression of ATP Synthase β Subunit Activates PI3K/Akt Pathway to Ameliorate Hyperglycemia of Diabetic Mice,” Diabetes, Vol. 63/3, pp. 947–959, https://doi.org/10.2337/db13-1096.
A. Wu et al. (2021), “Developmental toxicity of procymidone to larval zebrafish based on physiological and transcriptomic analysis,” Comparative Biochemistry and Physiology Part C: Toxicology & Pharmacology, Vol. 248, p. 109081, https://doi.org/10.1016/j.cbpc.2021.109081.
L. Yang et al. (2023), “Mitochondrial Dysfunction Was Involved in Decabromodiphenyl Ethane-Induced Glucolipid Metabolism Disorders and Neurotoxicity in Zebrafish Larvae,” Environmental Science & Technology, Vol. 57/30, pp. 11043–11055, American Chemical Society, https://doi.org/10.1021/acs.est.3c03552.
F. Yu et al. (2022), “Zinc alters behavioral phenotypes, neurotransmitter signatures, and immune homeostasis in male zebrafish (Danio rerio),” The Science of the Total Environment, Vol. 828, p. 154099, https://doi.org/10.1016/j.scitotenv.2022.154099.